Organism: Homo sapiens
Source: CollecTRI
Content: signed transcription factor to target gene interactions collected from curated and text-mined resources

Targets with no sign in the literature, counted as activated by default (7):
- HTT (huntingtin): ExTRI, NTNU curated; PMID 14625278
- IFIT1 (interferon induced protein with tetratricopeptide repeats 1): ExTRI; PMID 24086395
- PRF1 (perforin 1): ExTRI; PMID 11340190, 17222571
- SAP30 (Sin3A associated protein 30): ExTRI; PMID 17897615
- SLC16A2 (solute carrier family 16 member 2): ExTRI; PMID 22535767
- SLC5A5 (solute carrier family 5 member 5): ExTRI; PMID 17297475, 21450804
- TP53 (tumor protein p53): ExTRI; PMID 11169742

Transcription factor: ZNF395 (zinc finger protein 395)
